XMP biosynthesis via de novo pathway in Candida albicans (Yeast)

Class: Purine metabolism

Sub-pathway: XMP from IMP
Step 1 of 1: Inosine-5'-monophosphate dehydrogenase, gene IMH3, UniProt O00086, EC 1.1.1.205
  IMP + NAD(+) + H2O = XMP + NADH + H(+) [RHEA:11708]
  Cofactors: K(+)
  Regulation: Mycophenolic acid (MPA) is a non-competitive inhibitor that prevents formation of the closed enzyme conformation by binding to the same site as the amobile flap. In contrast, mizoribine monophosphate (MZP) is a competitive inhibitor that induces the closed conformation. MPA is a potent inhibitor of mammalian IMPDHs but a poor inhibitor of the bacterial enzymes. MZP is a more potent inhibitor of bacterial IMPDH. Potently inhibited by MPA.
  Location: Cytoplasm
  Function: Catalyzes the conversion of inosine 5'-phosphate (IMP) to xanthosine 5'-phosphate (XMP), the first committed and rate-limiting step in the de novo synthesis of guanine nucleotides, and therefore plays an important role in the regulation of cell growth.
  Evidence for the pathway: by sequence model
